Type: synthetic organic

Targets:
epidermal growth factor receptor [EGFR] (inhibitor, inhibition; pKd 9.7; human; PMID 22037378)
epidermal growth factor receptor [EGFR] (inhibitor, inhibition; pIC50 8.8; human; PMID 10753475)
erb-b2 receptor tyrosine kinase 2 [ERBB2] (inhibitor, inhibition; pIC50 8.1; human; PMID 10753475)

Ligand: canertinib